# Hydrogen ion transport
Organism: Homo sapiens
Source: UniProt keyword, keyword

Members (54):
ATP12A, ATP4A, ATP4B, ATP5F1A, ATP5F1B, ATP5F1C, ATP5F1D, ATP5F1E, ATP5F1EP2, ATP5MC1, ATP5MC2, ATP5MC3, ATP5ME, ATP5MF, ATP5MG, ATP5MGL, ATP5PB, ATP5PD, ATP5PF, ATP5PO, ATP6AP1, ATP6V0A1, ATP6V0A2, ATP6V0A4, ATP6V0B, ATP6V0C, ATP6V0D1, ATP6V0D2, ATP6V0E1, ATP6V0E2, ATP6V1A, ATP6V1B1, ATP6V1B2, ATP6V1C1, ATP6V1C2, ATP6V1D, ATP6V1E1, ATP6V1E2, ATP6V1F, ATP6V1G1, ATP6V1G2, ATP6V1G3, ATP6V1H, DMAC2L, HVCN1, MT-ATP6, MT-ATP8, OTOP1, OTOP2, OTOP3
RNASEK, SLC9B2, TCIRG1, TMEM175